Chk1/Chk2(Cds1) mediated inactivation of Cyclin B:Cdk1 complex
Signed pathway graph from Reactome. Organism: Homo sapiens.

ATP activates or gives rise to (+) WEE1; CDC25C; Cyclin B1:phospho-Cdc2(Thr 161, Thr 14, Tyr 15); ADP
CDC25C activates or gives rise to (+) CDC25C; ADP
phospho-Cdc25C:14-3-3 protein complex is a complex of CDC25C
phospho-Cdc25C:14-3-3 protein complex activates or gives rise to (+) phospho-Cdc25C:14-3-3 protein complex
WEE1 activates or gives rise to (+) WEE1; ADP
Cyclin B1:phospho-Cdc2 (Thr 14, Thr 161) activates or gives rise to (+) Cyclin B1:phospho-Cdc2(Thr 161, Thr 14, Tyr 15); ADP
UniProt:O14757 CHEK1 activates or gives rise to (+) ADP

Genes (3): CDC25C, CHEK1, WEE1